PDYN mutation
KEGG variant 5173v1, Homo sapiens
Type: 
Gene: PDYN  proenkephalin-B preproprotein

Variations:
mutations; OmimVar: 131340

Networks:
Spinocerebellar ataxia (nt06462)
Pathways of neurodegeneration (nt06466)
Neuroactive ligand signaling (nt06544)

Diseases:
Spinocerebellar ataxia (SCA) (H00063)

References:
Bakalkin G et al. Prodynorphin mutations cause the neurodegenerative disorder spinocerebellar ataxia type 23. Am J Hum Genet 87:593-603 (2010) PMID:21035104
